Interrelationships between programmed cell death
The mechanisms of graphene-based materials-induced programmed cell death: a review of apoptosis, autophagy, and programmed necrosis. Lingling Ou, et al. Int J Nanomedicine. 2017;12:6633-6646. PMC5595361, Figure 4

The interrelationships between programmed cell death. The schematic diagram depicts that apoptosis, autophagy, and necroptosis are independent but interconnected. They are often mediated by similar pathways, such as the TLR signaling pathway, the Beclin-1 and Bcl-2 interaction, and the p53 signaling pathway, and share initiator or effector molecules, comprising a complicated and delicate network.Abbreviation: GBMs, graphene-based materials.

Automatic matches of the figure's words to Homo sapiens gene names (unchecked): MYD88, TRAF6, FADD, TRADD, IRF3, MTOR
